RHEA:42016: cortisone + NAD(+) = 17alpha-hydroxypregn-4-en-3,11,20-trione-21-al + NADH + H(+)

Left side:
- cortisone: CHEBI:16962; formula C21H28O5, charge 0; SMILES C[C@]12CCC(=O)C=C1CC[C@@H]1[C@@H]2C(=O)C[C@@]2(C)[C@H]1CC[C@]2(O)C(=O)CO
- NAD(+) [NAD(1−)]: CHEBI:57540; formula C21H26N7O14P2, charge -1; SMILES NC(=O)c1ccc[n+]([C@@H]2O[C@H](COP(=O)([O-])OP(=O)([O-])OC[C@H]3O[C@@H](n4cnc5c(N)ncnc54)[C@H](O)[C@@H]3O)[C@@H](O)[C@H]2O)c1
Right side:
- 17alpha-hydroxypregn-4-en-3,11,20-trione-21-al [21-dehydrocortisone]: CHEBI:78596; formula C21H26O5, charge 0; SMILES C[C@]12CCC(=O)C=C1CC[C@@H]1[C@@H]2C(=O)C[C@@]2(C)[C@H]1CC[C@]2(O)C(=O)C=O
- NADH [NADH(2−)]: CHEBI:57945; formula C21H27N7O14P2, charge -2; SMILES NC(=O)C1=CN([C@@H]2O[C@H](COP(=O)([O-])OP(=O)([O-])OC[C@H]3O[C@@H](n4cnc5c(N)ncnc54)[C@H](O)[C@@H]3O)[C@@H](O)[C@H]2O)C=CC1
- H(+) [hydron]: CHEBI:15378; formula H, charge 1; SMILES [H+]
Reaction SMILES (left to right): [H][C@@]12CC[C@](O)(C(=O)CO)[C@@]1(C)CC(=O)[C@@]1([H])[C@@]2([H])CCC2=CC(=O)CC[C@@]21C.NC(=O)C1=CC=C[N+]([C@@H]2O[C@H](COP(=O)([O-])OP(=O)([O-])OC[C@H]3O[C@@H](N4C=NC5=C4N=CN=C5N)[C@H](O)[C@@H]3O)[C@@H](O)[C@H]2O)=C1>>[H][C@@]12CC[C@](O)(C(=O)C=O)[C@@]1(C)CC(=O)[C@@]1([H])[C@@]2([H])CCC2=CC(=O)CC[C@@]21C.NC(=O)C1=CN([C@@H]2O[C@H](COP(=O)([O-])OP(=O)([O-])OC[C@H]3O[C@@H](N4C=NC5=C4N=CN=C5N)[C@H](O)[C@@H]3O)[C@@H](O)[C@H]2O)C=CC1.[H+]
Status: approved, chemically balanced.
Gene Ontology function: GO:0004022 alcohol dehydrogenase (NAD+) activity
Specific form of: a primary alcohol + NAD(+) = an aldehyde + NADH + H(+) (RHEA:10736)

Enzymes curated in Swiss-Prot (5 proteins, 5 organisms):
- Drosophila melanogaster (Fruit fly): scu, 3-hydroxyacyl-CoA dehydrogenase type-2 (O18404; physiological direction left-to-right; experimental; PMID:12917011)
- Homo sapiens (Human): HSD17B10, 3-hydroxyacyl-CoA dehydrogenase type-2 (Q99714; physiological direction left-to-right; experimental; PMID:12917011)
- Bos taurus (Bovine): HSD17B10, 3-hydroxyacyl-CoA dehydrogenase type-2 (O02691; physiological direction left-to-right; by similarity)
- Mus musculus (Mouse): Hsd17b10, 3-hydroxyacyl-CoA dehydrogenase type-2 (O08756; physiological direction left-to-right; by similarity)
- Rattus norvegicus (Rat): Hsd17b10, 3-hydroxyacyl-CoA dehydrogenase type-2 (O70351; physiological direction left-to-right; by similarity)

Literature: PMID:12917011
